Relations between molecules in a Homo sapiens pathway from PathBank.
These relations were computed from reaction records, so a cited paper may support only one of the underlying steps.

- ALDH1L1 catalyses a step that precedes the step catalysed by DHFR [PMID 2733692, 6504041]; FPGS [PMID 2733692, 10777604]; FTCD [PMID 2733692, 12815595, 18848533]; MTHFD1, MTHFD1L.
- DHFR catalyses a step that precedes the step catalysed by FPGS [PMID 6504041, 10777604]; FTCD [PMID 6323448, 6504041, 12815595]; MTHFD1L [PMID 6323448, 16171773]; MTHFD1 [PMID 1881876, 6323448, 6504041].
- FTCD catalyses a step that precedes the step catalysed by DHFR, MTHFD1L, MTHFD2; FPGS [PMID 1409616, 7901203, 8662720, 10773664, 10777604, 12815595]; MTHFD1 [PMID 1881876, 2786332, 12815595, 14697341].
- MTFMT catalyses a step that precedes the step catalysed by MTHFD1L [PMID 12937168, 16171773, 19948730, 21907147]; MTHFD1.
- MTHFD1 catalyses a step that precedes the step catalysed by ALDH1L1 [PMID 1881876, 2733692, 2786332, 3053686, 3871768, 18848533 and 2 more]; FTCD [PMID 12815595]; MTFMT; MTHFD2 [PMID 1881876, 8218174, 12937168, 18804703]; MTHFR [PMID 3053686, 3871768, 7726158].
- MTHFD1L catalyses a step that precedes the step catalysed by ALDH1L1 [PMID 16171773, 18848533]; MTFMT [PMID 12937168, 16171773, 19948730, 21907147]; MTHFD1 [PMID 1881876, 16171773]; MTHFD2 [PMID 8218174, 12937168, 16171773, 18804703].
- MTHFD2 catalyses a step that precedes the step catalysed by ALDH1L1, FTCD; MTFMT [PMID 8218174, 21163947, 21907147, 24733394]; MTHFD1 [PMID 1881876, 8218174, 12937168, 18804703].
- MTHFS catalyses a step that precedes the step catalysed by FTCD, MTHFD2; MTHFD1 [PMID 1881876, 2786332, 3053686, 3801490, 3871768, 8522195 and 1 more].
- SLC46A1 catalyses a step that precedes the step catalysed by DHFR [PMID 2248959, 6323448, 8662720, 17129779].
- Each of water, hydron is consumed under control of MTHFD1, MTHFD2.
- Each of ATP, formic acid is consumed under control of MTHFD1, MTHFD1L.
- dihydrofolic acid is consumed under control of DHFR.
- (6R)-5,10-methylenetetrahydrofolate(2-) is consumed under control of FTCD, MTHFR; MTHFD1 [PMID 2786332, 8218174, 12937168]; MTHFD2 [PMID 8218174, 12937168].
- 10-formyltetrahydrofolic acid is consumed under control of ALDH1L1, MTFMT, MTHFD1, MTHFD2.
- Each of 5-formimidoyltetrahydrofolic acid, ammonia is consumed under control of FTCD.
- L-glutamic acid is consumed under control of FPGS, FTCD.
- NADH is consumed under control of MTHFR.
- 5,6,7,8-tetrahydrofolic acid is consumed under control of DHFR, FPGS, MTHFD1, MTHFD1L.
- Oxisterigmatocystin D is consumed under control of FTCD, MTHFS.
- folic acid is consumed under control of DHFR [PMID 2248959, 6323448].
- 5,6,7,8-tetrahydrofolyl-L-glutamic acid is consumed under control of GGH.
- tetrahydrofolyl-poly(glutamic acid) macromolecule is consumed under control of FPGS.
- water is used to produce 10-formyltetrahydrofolic acid, hydron.
- hydron is used to produce (6R)-5,10-methylenetetrahydrofolate(2-), water.
- Each of ATP, formic acid is used to produce 10-formyltetrahydrofolic acid, ADP, phosphate(3-).
- dihydrofolic acid is used to produce 5,6,7,8-tetrahydrofolic acid, folic acid.
- (6R)-5,10-methylenetetrahydrofolate(2-) is used to produce 10-formyltetrahydrofolic acid, 5-formimidoyltetrahydrofolic acid, NAD(+), hydron; 5-methyltetrahydrofolic acid [PMID 1119805, 2383427].
- 10-formyltetrahydrofolic acid is used to produce (6R)-5,10-methylenetetrahydrofolate(2-), 5,6,7,8-tetrahydrofolic acid, water.
- 5-formimidoyltetrahydrofolic acid is used to produce (6R)-5,10-methylenetetrahydrofolate(2-), ammonia.
- L-glutamic acid is used to produce 5,6,7,8-tetrahydrofolic acid, 5,6,7,8-tetrahydrofolyl-L-glutamic acid, N-formyl-L-glutamic acid, tetrahydrofolyl-poly(glutamic acid) macromolecule.
- ammonia is used to produce 5-formimidoyltetrahydrofolic acid.
- NADH is used to produce 5-methyltetrahydrofolic acid, NAD(+).
- 5,6,7,8-tetrahydrofolic acid is used to produce 10-formyltetrahydrofolic acid, ADP, dihydrofolic acid, phosphate(3-), tetrahydrofolyl-poly(glutamic acid) macromolecule.
- Oxisterigmatocystin D is used to produce (6R)-5,10-methylenetetrahydrofolate(2-), 5,6,7,8-tetrahydrofolic acid, N-formyl-L-glutamic acid.
- folic acid is used to produce dihydrofolic acid.
- 5,6,7,8-tetrahydrofolyl-L-glutamic acid is used to produce L-glutamic acid, tetrahydrofolyl-poly(glutamic acid) macromolecule.
- tetrahydrofolyl-poly(glutamic acid) macromolecule is used to produce 5,6,7,8-tetrahydrofolyl-L-glutamic acid.
- Each of ALDH1L1, MTFMT controls production of 5,6,7,8-tetrahydrofolic acid.
- DHFR controls production of 5,6,7,8-tetrahydrofolic acid, dihydrofolic acid; folic acid [PMID 21310277].
- FPGS controls production of 5,6,7,8-tetrahydrofolyl-L-glutamic acid; tetrahydrofolyl-poly(glutamic acid) macromolecule [PMID 1409616, 8662720].
- FTCD controls production of (6R)-5,10-methylenetetrahydrofolate(2-), 5,6,7,8-tetrahydrofolic acid, N-formyl-L-glutamic acid, ammonia; 5-formimidoyltetrahydrofolic acid [PMID 7901203, 10773664, 12815595].
- GGH controls production of L-glutamic acid, tetrahydrofolyl-poly(glutamic acid) macromolecule.
- MTHFD1 controls production of 10-formyltetrahydrofolic acid, ADP, hydron, phosphate(3-), water; (6R)-5,10-methylenetetrahydrofolate(2-) [PMID 2786332, 8218174, 12937168].
- MTHFD1L controls production of 10-formyltetrahydrofolic acid, ADP, phosphate(3-).
- MTHFD2 controls production of 10-formyltetrahydrofolic acid, hydron, water; (6R)-5,10-methylenetetrahydrofolate(2-) [PMID 8218174, 12937168].
- MTHFR controls production of 5-methyltetrahydrofolic acid [PMID 7647779, 9719624]; NAD(+).
- MTHFS controls production of (6R)-5,10-methylenetetrahydrofolate(2-).
- water reacts with (6R)-5,10-methylenetetrahydrofolate(2-).
- hydron reacts with 10-formyltetrahydrofolic acid.
- ATP reacts with 5,6,7,8-tetrahydrofolic acid, formic acid.
- (6R)-5,10-methylenetetrahydrofolate(2-) reacts with NADH, ammonia.
- L-glutamic acid reacts with 5,6,7,8-tetrahydrofolic acid, Oxisterigmatocystin D, tetrahydrofolyl-poly(glutamic acid) macromolecule.
- 5,6,7,8-tetrahydrofolic acid reacts with formic acid.
- SLC46A1 controls transport of the chemical folic acid [PMID 8662720, 17129779].

Genes (12): ALDH1L1, DHFR, FPGS, FTCD, GGH, MTFMT, MTHFD1, MTHFD1L, MTHFD2, MTHFR, MTHFS, SLC46A1
Small molecules (21): (6R)-5,10-methylenetetrahydrofolate(2-); 10-formyltetrahydrofolic acid; 5,6,7,8-tetrahydrofolic acid; 5,6,7,8-tetrahydrofolyl-L-glutamic acid; 5-formimidoyltetrahydrofolic acid; 5-methyltetrahydrofolic acid; ADP; ATP; L-glutamic acid; N-formyl-L-glutamic acid; NAD(+); NADH; Oxisterigmatocystin D; ammonia; dihydrofolic acid; folic acid; formic acid; hydron; phosphate(3-); tetrahydrofolyl-poly(glutamic acid) macromolecule; water

Pathway: Folate Malabsorption, Hereditary